Metabolic pathways contributing to fermentative galacturonate fermentation in L
A Novel D-Galacturonate Fermentation Pathway in Lactobacillus suebicus Links Initial Reactions of the Galacturonate-Isomerase Route With the Phosphoketolase Pathway. Laura C. Valk, et al. Front Microbiol. 2019;10:3027. PMC6978723, F6

Metabolic pathways contributing to fermentative galacturonate fermentation in L. suebicus LCV1 as discussed in this paper. (A) Phosphoketolase pathway and (B) novel pathway proposed in this study that combines known reactions of the upper part of the canonical isomerase pathway and the phosphoketolase pathway, coupled by the concerted action of a mannonate kinase and a 6-phosphomannonate 2-epimerase. Dashed lines represent multiple conversions. Abbreviations indicate the following metabolites and enzyme activities: galUA, galacturonate; tagA, tagaturonate; fruA, fructuronate; mannA, mannonate; mann-6P, 6-phosphomannonate; gln-6P, 6-phosphogluconate; rib-5P, ribulose-5-phosphate; xyl-5P, xylulose-5-phosphate; GAP, glyceraldehyde-3-phosphate; ac-P, acetyl-phosphate; pyv, pyruvate; lac, lactate; ac, acetate; UxaC, uronate isomerase; UxuE, tagaturonate 3-epimerase; UxuB, fructuronate reductase, 1, mannonate kinase; 2, 6-phosphomannonate 2-epimerase; 6PGD, 6-phosphogluconate dehydrogenase (decarboxylating); AraD, ribulose-5-phosphate 4-epimerase; XpkA, phosphoketolase; AckA, acetate kinase; nLDH, D-/L-lactate dehydrogenase.

Possible Homo sapiens genes, matched automatically to the figure's text: WDTC1, RASA1, ADCY2, ADCY3, ADCY5, ADCY6, ADCY8, ADCY9, ADCY10, ADCY4, ADCY1, ADCY7, NDUFAB1
